MNXR107541: L-Citramalyl-CoA hydro-lyase, mitochondrial

Reaction: itaconyl-CoA (MNXM1104182) + H2O (WATER) = (3S)-citramalyl-CoA (MNXM163785)
Mass and charge balanced.
Compounds:
- itaconyl-CoA (MNXM1104182; chebi:57381), C26H35N7O19P3S, charge -5, SMILES C=C(CC(=O)SCCNC(=O)CCNC(=O)[C@H](O)C(C)(C)COP(=O)([O-])OP(=O)([O-])OC[C@H]1O[C@@H](N2C=NC3=C2N=CN=C3N)[C@H](O)[C@@H]1OP(=O)([O-])[O-])C(=O)[O-]
- H2O (WATER; mnx:WATER), H2O, charge 0, SMILES [H]O[H]
- (3S)-citramalyl-CoA (MNXM163785; chebi:58668), C26H37N7O20P3S, charge -5, SMILES CC(C)(COP(=O)([O-])OP(=O)([O-])OC[C@H]1O[C@@H](N2C=NC3=C2N=CN=C3N)[C@H](O)[C@@H]1OP(=O)([O-])[O-])[C@@H](O)C(=O)NCCC(=O)NCCSC(=O)C[C@](C)(O)C(=O)[O-]
EC numbers: 4.2.1.56 (itaconyl-CoA hydratase)

The same reaction in each source database:
- BiGG CITMCOAHm (L-Citramalyl-CoA hydro-lyase, mitochondrial): L-Citramalyl-CoA = H2O H2O + Itaconyl CoA C26H35N7O19P3S
- KEGG R02490 (citramalyl-CoA hydro-lyase): Citramalyl-CoA <=> Itaconyl-CoA + H2O
- KEGG R02491 ((3S)-citramalyl-CoA hydro-lyase (itaconyl-CoA-forming)): (3S)-Citramalyl-CoA <=> Itaconyl-CoA + H2O
- MetaCyc ITACONYL-COA-HYDRATASE-RXN: (3S)-citramalyl-CoA <= H2O + itaconyl-CoA
- Rhea 13785: (3S)-citramalyl-CoA = itaconyl-CoA + H2O
- ModelSEED rxn01804 (Citramalyl-CoA hydro-lyase; R02490): Citramalyl-CoA = H2O + Itaconyl-CoA
- ModelSEED rxn01805 ((3S)-citramalyl-CoA hydro-lyase (itaconyl-CoA-forming); L-Citramalyl-CoA hydro-lyase; R02491; citramalyl-CoA hydro-lyase; citramalyl-CoA hydro-lyase (itaconyl-CoA-forming); itaconyl coenzyme A hydratase; itaconyl-CoA hydratase): L-Citramalyl-CoA = H2O + Itaconyl-CoA
- VMH 3SCITMCOAHL: (3S)-citramalyl-CoA(5-) => Water + itaconyl-CoA(5-)
- VMH CITMCOAHm: Water + itaconyl-CoA(5-) => (3S)-citramalyl-CoA(5-)
